Pathway figure: Cross-talk between the hexosamine biosynthesis pathway, O-GlcNAc modification of proteins, signaling events downstream of insulin action, and glucose-induced adipocytokine secretion
Paper: Hexosamine Flux, the O-GlcNAc Modification, and the Development of Insulin Resistance in Adipocytes. Chin Fen Teo, et al. Mol Cell Endocrinol. ;318(1-2):44-53. PMC2855202, F3
Possible Homo sapiens genes, matched automatically to the figure's text: SP1, PTEN, PDK1, OGT, OGA, GSK3B, VAMP2
Possible Mus musculus genes, matched automatically to the figure's text: Sp1, Pten, Pdk1, Ogt, Oga, Gsk3b, gs, Gs, Vamp2

Caption: Cross-talk between the hexosamine biosynthesis pathway, O-GlcNAc modification of proteins, signaling events downstream of insulin action, and glucose-induced adipocytokine secretion. Many of the proteins involved in this signaling network are known to be O-GlcNAc modified, but the functional roles of this modification in each case remain to be established.
